adgra2 (ZFIN:ZDB-GENE-081104-363)
Organism: Danio rerio
Type: Gene Ontology causal activity model

Annotated activities:
- adgra2 acts causally upstream of or within Wnt signaling pathway [PMID 26051822]
- adgra2 acts causally upstream of or within sprouting angiogenesis [PMID 26051822]
- adgra2 acts causally upstream of or within dorsal root ganglion development [PMID 26051822]
- adgra2 acts causally upstream of or within central nervous system vasculogenesis [PMID 28365243]
- adgra2 acts causally upstream of or within vasculature development [PMID 27979884]